Subunit: HSD17B12
Organism: Homo sapiens

Complexes listed under this subunit:
1. Testosterone_byHSD17B12: HSD17B12 [CellChatDB, CellPhoneDB]
2. HT_DM_Cluster348: HSDL1, HSD17B12, MORN5 [Compleat; PMID 22036573]